An enzyme

Reaction:
  Endonucleolytic cleavage of supercoiled plasma DNA to linear DNA duplexes

This enzyme is deoxyribonuclease X.
EC 3.1.22.5
Class: Hydrolases > Acting on ester bonds > Endodeoxyribonucleases producing 3'-phosphomonoesters
Also called: Escherichia coli endodeoxyribonuclease; Escherichia coli endodeoxyribonuclease X

Comment:
  Preference for supercoiled DNA; little activity on linear double-stranded DNA. Inhibited by single-stranded DNA, ATP and AMP.

History:
  EC 3.1.22.5 created 1992

References:
  Ghosh S and DasGupta U. Studies with endonuclease X: a new deoxyendonuclease of E. coli that preferentially cleaves supercoiled plasmid DNA. Curr Trends Life Sci 12:79-88 (1984)
